A biochemical reaction

[Equation]
ATP + D-Glucose 1-phosphate <=> ADP + alpha-D-Glucose 1,6-bisphosphate

[Compounds]
  ATP (C00002, C10H16N5O13P3)
  ADP (C00008, C10H15N5O10P2)
  D-Glucose 1-phosphate (C00103, C6H13O9P)
  alpha-D-Glucose 1,6-bisphosphate (C01231, C6H14O12P2)

[Substrate-product pairs]
  ATP / ADP (RC00002)
  D-Glucose 1-phosphate / alpha-D-Glucose 1,6-bisphosphate (RC00017)

[Pathways]
  Starch and sucrose metabolism (map00500)
  Metabolic pathways (map01100)

The reaction described above: ATP:D-glucose-1-phosphate 6-phosphotransferase
KEGG reaction R00949

[Enzymes]
  phosphoglucokinase (EC 2.7.1.10)

[Cross-references]
  RHEA: 13380
